Demethylmenaquinol-6 Biosynthesis (MetaCyc pathway class)

ModelSEED biochemistry holds 19 reactions in this class.

Broader classes: Demethylmenaquinol Biosynthesis; Quinol and Quinone Biosynthesis; Cofactor, Prosthetic Group, Electron Carrier, and Vitamin Biosynthesis

Narrower classes: 1,4-Dihydroxy-2-Naphthoate Biosynthesis

Pathways whose reactions all fall in this class (8):
- 1,4-dihydroxy-6-naphthoate biosynthesis II (7 reactions)
- 2-carboxy-1,4-naphthoquinol biosynthesis (8 reactions)
- demethylmenaquinol-4 biosynthesis (1 reactions)
- demethylmenaquinol-6 biosynthesis I (1 reactions)
- demethylmenaquinol-6 biosynthesis II (1 reactions)
- hexaprenyl diphosphate biosynthesis (1 reactions)
- superpathway of demethylmenaquinol-6 biosynthesis I (10 reactions)
- superpathway of demethylmenaquinol-6 biosynthesis II (9 reactions)